# Thermozeaxanthin-17
KEGG compound C15958

Properties
- Formula: C63H98O8
- Exact mass: 982.7262
- Mol weight: 983.44

Classification
- Lipids > PR  Prenol lipids > PR01 Isoprenoids > PR0107 C40 isoprenoids (tetraterpenes)

Cross-references
- PubChem: 47205271
- ChEBI: 80207
- LIPIDMAPS: LMPR01070109
- NIKKAJI: J2.799.759G
